MNXR156840: Exchange of HisPheArg

Reaction: Histidyl-Phenylalanyl-Arginine (MNXM744749) [side 1] = Histidyl-Phenylalanyl-Arginine (MNXM744749) [side 2]
Mass and charge balanced. Transport between compartments.
Compounds:
- Histidyl-Phenylalanyl-Arginine (MNXM744749; biggM:hisphearg), C21H31N8O4, charge 1, SMILES NC(=[NH2+])NCCC[C@@H](NC(=O)[C@H](CC1=CC=CC=C1)NC(=O)[C@H](N)CC1=CNC=N1)C(=O)O

The same reaction in each source database:
- BiGG EX_hisphearg_e (Exchange of HisPheArg): Histidyl-Phenylalanyl-Arginine [model boundary] = Histidyl-Phenylalanyl-Arginine [extracellular]
